Cytosol;Golgi apparatus;Vesicles
Organism: Homo sapiens
Source: HPA subcellular, main location

Members (4):
ARHGEF10L, COPB1, DENND4C, NLRP2